Caption: Role of Myo1c in enteropathogenic E. coli (EPEC) adhesion on intestinal epithelial cells surface and in evasion from phagocytosis. Microvilli and phagocytic extensions rely on the actin cytoskeleton, in particular on myosin Ic that interacts with actin (A). When EPEC infects intestinal epithelial cells, the bacterial Tir receptor is injected by EPEC’s Salmonella typhimurium Type 3 secretion system (T3SS) and then presented at the cell host surface to interact with the EPEC envelop protein intimin. T3SS is a molecular device that allows the injection of bacterial proteins inside the host cell cytoplasm (zoom) (B). This interaction triggers actin polymerization under the bacterial adhesion site through activation of the Nck/N-WASP/Arp2/3 pathway, thus leading to the formation of a platform called “pedestal” (C1). The effector EspB also injected inside the host cell by the T3SS (B), competes with actin for myosin-binding (C). In epithelial cells, this interaction destabilizes microvilli, thus contributing to attaching-effacing lesions (C1); in macrophages, this interaction inhibits phagocytic structure extension, thus leading to inhibition of phagocytosis (C2).
Paper: Myosins, an Underestimated Player in the Infectious Cycle of Pathogenic Bacteria. Margaux Pillon, et al. Int J Mol Sci. 2021 Jan;22(2):615. PMC7826972, F2
Pathway figure: Role of Myo1c in enteropathogenic E
